Possible Homo sapiens genes, matched automatically to the figure's text: EGF, EGFR, TGFBI, HDAC2

Caption: IL-17A promotes airway remodeling in COPD. The mechanism that IL-17A promotes airway remodeling by increasing collagen deposition and inhibiting inflammation-associated mediators or cells autophagy are summarized. In COPD airway remodeling, the activated EGFR facilitates the production of mucin5AC via hypoxia inducible factor-1 (HIF-1) pathway, promotes goblet cell hyperplasia and airway smooth muscle proliferation. While IL-17A produced by Th17 cells activates fibroblasts to secrete ECM and inhibit the collagen degradation in TGF-β1-dependent manner, and IL-17A also could hampers the autophagy of inflammation-associated mediators, which promotes development and progression of pulmonary fibrosis. Actually, the deposition of ECM also has positive effect on the proliferation of fibroblasts, which strengthens ECM deposition. However, HDAC2 reverses the above result by inhibiting the differentiation of Th17 cells.
Paper: Emerging Biological Functions of IL-17A: A New Target in Chronic Obstructive Pulmonary Disease?. Meiling Liu, et al. Front Pharmacol. 2021;12:695957. PMC8294190, F2
Pathway figure: Emerging Biological Functions of IL-17A: A New Target in Chronic Obstructive Pulmonary Disease?
